Pathway: chorismate biosynthesis
Organism: Laribacter hongkongensis (strain HLHK9)

Class: Metabolic intermediate biosynthesis

Sub-pathway: chorismate from D-erythrose 4-phosphate and phosphoenolpyruvate
Step 2 of 7: 3-dehydroquinate synthase, gene aroB (LHK_02957), UniProt C1D4Z4, EC 4.2.3.4
  7-phospho-2-dehydro-3-deoxy-D-arabino-heptonate = 3-dehydroquinate + phosphate [RHEA:21968]
  Cofactors: Co(2+), Zn(2+), NAD(+)
  Location: Cytoplasm
  Evidence for the pathway: by sequence model
Step 3 of 7: 3-dehydroquinate dehydratase, gene aroQ (LHK_00597), UniProt C1DCV6, EC 4.2.1.10
  3-dehydroquinate = 3-dehydroshikimate + H2O [RHEA:21096]
  Evidence for the pathway: by sequence model
Step 4 of 7: Shikimate dehydrogenase (NADP(+)), gene aroE (LHK_01873), UniProt C1D8R7, EC 1.1.1.25
  shikimate + NADP(+) = 3-dehydroshikimate + NADPH + H(+) [RHEA:17737]
  Function: Involved in the biosynthesis of the chorismate, which leads to the biosynthesis of aromatic amino acids. Catalyzes the reversible NADPH linked reduction of 3-dehydroshikimate (DHSA) to yield shikimate (SA).
  Evidence for the pathway: by sequence model
Step 6 of 7: 3-phosphoshikimate 1-carboxyvinyltransferase, gene aroA (LHK_00867), UniProt C1D543, EC 2.5.1.19
  3-phosphoshikimate + phosphoenolpyruvate => 5-O-(1-carboxyvinyl)-3-phosphoshikimate + phosphate [RHEA:21256]
  Location: Cytoplasm
  Function: Catalyzes the transfer of the enolpyruvyl moiety of phosphoenolpyruvate (PEP) to the 5-hydroxyl of shikimate-3-phosphate (S3P) to produce enolpyruvyl shikimate-3-phosphate and inorganic phosphate.
  Evidence for the pathway: by sequence model
Step 7 of 7: Chorismate synthase, gene aroC (LHK_02519), UniProt C1DBU8, EC 4.2.3.5
  5-O-(1-carboxyvinyl)-3-phosphoshikimate = chorismate + phosphate [RHEA:21020]
  Cofactors: FMNH2
  Evidence for the pathway: by sequence model
